Reaction: CMP-2-aminoethylphosphonate + N-Acylsphingosine <=> Ceramide 2-aminoethylphosphonate + CMP
KEGG reaction R04921

[Equation]
CMP-2-aminoethylphosphonate + N-Acylsphingosine <=> Ceramide 2-aminoethylphosphonate + CMP

[Compounds]
CMP (C00055, C9H14N3O8P)
N-Acylsphingosine (C00195, C19H36NO3R)
CMP-2-aminoethylphosphonate (C05673, C11H20N4O10P2)
Ceramide 2-aminoethylphosphonate (C05681, C21H42N2O5PR)

[Substrate-product pairs]
CMP / CMP-2-aminoethylphosphonate (RC00002)
N-Acylsphingosine / Ceramide 2-aminoethylphosphonate (RC00017)
CMP-2-aminoethylphosphonate / Ceramide 2-aminoethylphosphonate (RC02894)

[Pathways]
Phosphonate and phosphinate metabolism (map00440)
Sphingolipid metabolism (map00600)
Metabolic pathways (map01100)

[Enzymes]
(EC 2.7.8.-)
